MNXR131609: reaction in the MetaNetX namespace

Reaction: L-lysine + H(+) + 4-nitroaniline = L-lysine-p-nitroanilide + H2O
Mass and charge balanced.
Compounds:
- L-lysine (MNXM1364268; chebi:32551), C6H15N2O2, charge 1, SMILES [NH3+]CCCC[C@H]([NH3+])C(=O)[O-]
- H(+) (MNXM1; mnx:PROTON), H, charge 1, SMILES [H+]
- 4-nitroaniline (MNXM2087; chebi:17064), C6H6N2O2, charge 0, SMILES NC1=CC=C([N+](=O)[O-])C=C1
- L-lysine-p-nitroanilide (MNXM59464; metacycM:CPD-7684), C12H20N4O3, charge 2, SMILES [NH3+]CCCC[C@H]([NH3+])C(=O)NC1=CC=C([N+](=O)[O-])C=C1
- H2O (WATER; mnx:WATER), H2O, charge 0, SMILES [H]O[H]
EC numbers: 3.3.2.6 (leukotriene-A4 hydrolase); 3.4.11.10 (bacterial leucyl aminopeptidase); 3.4.11.15 (aminopeptidase Y)

The same reaction in each source database:
- SABIO-RK 12933: H2O + L-Lysyl-p-nitroanilide = L-Lysine + 4-Nitroaniline
